MNXR112235: 7alpha,26-dihydroxy-4-cholesten-3-one,NADPH:oxygen oxidoreductase (26-hydroxylating)

Reaction: (25R)-7alpha,26-dihydroxycholest-4-en-3-one + 2 H(+) + 2 O2 + 2 NADPH = 7alpha-hydroxy-3-oxo-4-cholestenoic acid + 2 NADP(+) + 3 H2O
Mass and charge balanced.
Compounds:
- (25R)-7alpha,26-dihydroxycholest-4-en-3-one (MNXM1103706; chebi:87476), C27H44O3, charge 0, SMILES C[C@@H](CO)CCC[C@@H](C)[C@H]1CC[C@H]2[C@@H]3[C@H](O)CC4=CC(=O)CC[C@]4(C)[C@H]3CC[C@]12C
- H(+) (MNXM1; mnx:PROTON), H, charge 1, SMILES [H+]
- O2 (MNXM735438; chebi:15379), O2, charge 0, SMILES O=O
- NADPH (MNXM738702; chebi:57783), C21H26N7O17P3, charge -4, SMILES NC(=O)C1=CN([C@@H]2O[C@H](COP(=O)([O-])OP(=O)([O-])OC[C@H]3O[C@@H](N4C=NC5=C4N=CN=C5N)[C@H](OP(=O)([O-])[O-])[C@@H]3O)[C@@H](O)[C@H]2O)C=CC1
- 7alpha-hydroxy-3-oxo-4-cholestenoic acid (MNXM39206; chebi:83036), C27H42O4, charge 0, SMILES CC(CCC[C@@H](C)[C@H]1CC[C@H]2[C@@H]3[C@H](O)CC4=CC(=O)CC[C@]4(C)[C@H]3CC[C@]12C)C(=O)O
- NADP(+) (MNXM5; chebi:58349), C21H25N7O17P3, charge -3, SMILES NC(=O)C1=CC=C[N+]([C@@H]2O[C@H](COP(=O)([O-])OP(=O)([O-])OC[C@H]3O[C@@H](N4C=NC5=C4N=CN=C5N)[C@H](OP(=O)([O-])[O-])[C@@H]3O)[C@@H](O)[C@H]2O)=C1
- H2O (WATER; mnx:WATER), H2O, charge 0, SMILES [H]O[H]
EC numbers: 1.14.13.15 (Transferred entry: 1.14.15.15)

The same reaction in each source database:
- KEGG R08725: 7alpha,26-Dihydroxy-4-cholesten-3-one + 2 Oxygen + 2 NADPH + 2 H+ <=> 7alpha-Hydroxy-3-oxo-4-cholestenoate + 2 NADP+ + 3 H2O
- ModelSEED rxn14236 (7alpha,26-dihydroxy-4-cholesten-3-one,NADPH:oxygen oxidoreductase (26-hydroxylating); 7alpha,26-dihydroxy-4-cholesten-3-one,NADPH:oxygen oxidoreductase(26-hydroxylating); R08725): 2 NADPH + 2 O2 + H+ + 7alpha,26-Dihydroxy-4-cholesten-3-one = 3 H2O + 2 NADP + 7alpha-Hydroxy-3-oxo-4-cholestenoate
